Inflamatory events in light-exposed tissues leads to prostatic intraepithelial neoplasia
Key event relationship 2917, AOP-Wiki
Upstream event: Inflamatory events in light-exposed tissues
Downstream event: prostatic intraepithelial neoplasia

Part of:
- Androgen receptor activation leading to prostate cancer (AOP 495)